Kcnmb4 (MGI:MGI:1913272)
Organism: Mus musculus
Type: Gene Ontology causal activity model

Annotated activities:
- Kcnmb4 has calcium-activated potassium channel activity [PMID 12388098]
- Kcnmb4 has potassium channel activity [PMID 10804197]
Other statements:
- Kcnmb4 (located in plasma membrane) [PMID 10804197]
- Kcnmb4 (part of voltage-gated potassium channel complex) [PMID 12388098]